V3-2: pathway-derived functional interactions
Reactome functional interaction network. Organism: Homo sapiens.

- V3-2 acts on [catalysis, same complex, shared input] VAV1, VAV2, VAV3.
- V3-2 acts on [catalysis] BTK, C2, C4A, C4B, GAB2, GRAP2, GRB2, ITK, LAT, LAT2, LCP2, PRKCQ, RAC1, SHC1, SOS1, TEC.
- V3-2 acts on and is acted on by [activation, catalysis, same complex, shared input] C1QA, C1QB, C1QC.
- V3-2 acts on and is acted on by [catalysis, same complex, shared input] CD247, CD3G, FCGR1A, FCGR2A, FCGR3A, IGHG1, IGHG2, IGHG3, IGHG4, IGHV, IGHV1-2, IGHV1-46, IGHV1-69, IGHV2-5, IGHV2-70, IGHV3-11, IGHV3-13, IGHV3-23, IGHV3-30, IGHV3-33, IGHV3-48, IGHV3-53, IGHV3-7, IGHV3-9, IGHV4-34, IGHV4-39, IGHV4-59, IGHV7-81, IGLC1, IGLC2, IGLC3, IGLC6, IGLC7, PLCG1, PLCG2, SYK.
- V3-2 acts on and is acted on by [catalysis, shared input] IGKC, IGKV1-12, IGKV1-16, IGKV1-17, IGKV1-33, IGKV1-39, IGKV1-5, IGKV1D-12, IGKV1D-16, IGKV2-29, IGKV2-30, IGKV2D-28, IGKV2D-30, IGKV2D-40, IGKV3-11, IGKV3-15, IGKV3-20, IGKV3D-20, IGKV4-1, IGKV5-2, IGLV, IGLV1-40, IGLV1-44, IGLV1-47, IGLV1-51, IGLV2-11, IGLV2-14, IGLV2-23, IGLV2-8, IGLV3-1, IGLV3-19, IGLV3-21, IGLV3-25, IGLV3-27, IGLV6-57, IGLV7-43, V1-11, V1-13, V1-16, V1-20, V1-3, V1-5, V1-7, V1-9, V2-11, V2-15, V2-17, V2-19, V2-8, V3-3, V3-4, V4-1, V4-2, V4-6, V5-1, V5-4, V5-6.
- V3-2 is acted on by [activation] CRP.
- V3-2 is acted on by [catalysis, same complex] LYN.
- V3-2 is acted on by [catalysis] FGR, FYN, HCK, SRC, YES1.
- V3-2 is functionally linked, without direction, to [same complex, shared input] CRK, DOCK1, ELMO1, ELMO2, FCAMR, FCER1A, FCER1G, FCGR2B, MS4A2, PIK3CA, PIK3CB, PIK3R1, PIK3R2, SERPING1.
- V3-2 is functionally linked, without direction, to [same complex] AMBP, C1R, C1S, IGHA1, IGHA2, IGHE, JCHAIN.
- V3-2 is functionally linked, without direction, to [shared input] ACTR2, ACTR3, ARPC1A, ARPC1B, ARPC2, ARPC3, ARPC4, ARPC5, MYH2, MYO1C.